Organism: Homo sapiens

Ligands in cell-cell communication lists:
EFNB2 (Ephrin-B2): listed by Baccin 2019 (via LIANA), CellTalkDB, Cellinker (via LIANA), EMBRACE (via LIANA), LIANA consensus, LRdb, NicheNet v1, NicheNet v2, OmniPath ligrecextra, Ramilowski 2015, connectomeDB2020, iTALK; plasma membrane ligand; literature supported; predicted; PMID 16357318
CD177 (CD177 antigen): listed by CellPhoneDB (via LIANA), CellPhoneDB v5, Cellinker (via LIANA), ConnectomeDB2025, LIANA consensus, LRdb, OmniPath ligrecextra, connectomeDB2020; ligand-receptor; plasma membrane ligand; PMID 17580308, 20194726
CD38 (ADP-ribosyl cyclase/cyclic ADP-ribose hydrolase 1): listed by Baccin 2019 (via LIANA), ConnectomeDB2025, NicheNet v2, connectomeDB2020; most lists have ligand and receptor the other way round; plasma membrane ligand; PMID 9551996, 26407101
MMP2 (72 kDa type IV collagenase): listed by CellTalkDB, ConnectomeDB2025, LIANA consensus, NicheNet v2; inferred from the human pair; PMID 30793207
[this receptor] (Platelet endothelial cell adhesion molecule): listed by CellChatDB v2, ConnectomeDB2025, NicheNet v1, NicheNet v2; [this receptor] signalling; cell-cell contact; KEGG: hsa04514; PMID 8702505
ITGAV+ITGB3: listed by Baccin 2019 (via LIANA)
LGALS3 (Galectin-3): listed by ConnectomeDB2025; PMID 28364041

Receptor: PECAM1
Protein name: Platelet endothelial cell adhesion molecule